Organism: Mus musculus
Assembly: Heterodecamer

Components:
magnesium(2+) (CHEBI:18420), 2 copies
Exosc10 (Exosome complex component 10, UniProt P56960), 1 copy
Exosc3 (Exosome complex component RRP40, UniProt Q7TQK4), 1 copy
Exosc6 (Exosome complex component MTR3, UniProt Q8BTW3), 1 copy
Exosc2 (Exosome complex component RRP4, UniProt Q8VBV3), 1 copy
Exosc4 (Exosome complex component RRP41, UniProt Q921I9), 1 copy
Exosc5 (Exosome complex component RRP46, UniProt Q9CRA8), 1 copy
Exosc7 (Exosome complex exonuclease RRP42, UniProt Q9D0M0), 1 copy
Exosc8 (Exosome complex component RRP43, UniProt Q9D753), 1 copy
Exosc1 (Exosome complex component CSL4, UniProt Q9DAA6), 1 copy
Exosc9 (Exosome complex component RRP45, UniProt Q9JHI7), 1 copy

EC: 3.1.13
Evidence: biological system reconstruction evidence based on inference from background scientific knowledge used in manual assertion (ECO:0005547)
References: PMID 23439679, PMID 20531386, PMID 17174896, PMID 26726035, PMID 23352926, PMID 24525139, PMID 23910895

Complex: Nucleolar exosome complex, Exosc10 variant
Complex Portal accession: CPX-595
Also called: Nuclear exosome complex, Rrp6 variant

3'-5' exoribonuclease complex that is involved in RNA maturation and degradation which include the removal of unstable and aberrant transcripts and may also regulate the levels of specific transcripts in response to environmental factors. Restricted to processing linear and circular single-stranded RNAs only. RNAs with complex secondary structures, particularly at the 3' end of the molecule, may have to be unwound or pre-processed by co-factors prior to entering the complex. Although some RNAs may be targeted directly to the catalytic subunit, the majority of substrates enter the barrel-like structure of the exosome through a pore at the centre of the cap and are threaded through the central channel in a 3' to 5' orientation. The exoribonuclease activity of the catalytic subunit facilitates the degradation process. A number of different exosome variants exist in the cell that are distinguished by the inclusion of their respective catalytic subunit(s): the main cytoplasmic exosome with DIS3L (CPX-596) or DIS3L and EXOSC10 (CPX-601), the main nuclear exosome with DIS3 and EXOSC10 (CPX-594), the nucleolar exosome with EXOSC10 (this complex) and a rare variant found in both, the nucleus and cytosol, (CPX-598). The precise function of the nucleolar RNA exosome has not been determined but as it shares Exosc10 with the nuclear exosome it is thought its functions are related.

Properties: The RNA exosome contains a catalytically inactive but evolutionarily conserved core complex of 9 subunits (Exo-9). This barrel-shaped Exo-9 is formed by a hexameric ring of RNase PH domain-containing subunits Exosc4 (RRP41) - Exosc9 (Rrp45), Exosc5 (Rrp46) - Exosc8 (Rrp43) and Exosc6 (Mtr3) - Exosc7 (Rrp42), and a peripheral cap consisting of S1 domain-containing components Exosc1 (Csl4), Exosc2 (Rrp4) and Exosc3 (Rrp40) located on the top of the ring structure. Exo-9 has no exoribonuclease activity although an active site created in the binding surface of Exosc4-Exosc9 may provide very low phosphorolytic activity. Exo-9 facilitates the binding and presentation of RNA for ribonucleolysis and serves as a scaffold for the association with the catalytic subunit. Full exoribonuclease activity is only achieved when Exosc10 (Rrp6) binds to the cap-side of Exo-9.

Gene Ontology: 3'-5'-exoribonuclease activity (GO:0000175); RNA processing (GO:0006396); RNA binding (GO:0003723); nucleolar exosome (RNase complex) (GO:0101019); RNA catabolic process (GO:0006401); nucleolus (GO:0005730)